A compound

[Properties]
  Formula: C2H2NO3R

[Reactions]
  Aldoxime + CO2 <=> this compound (R04009, EC 1.14.13.-)
  N-Hydroxy-amino acid + Acceptor <=> this compound + Reduced acceptor (R04947, EC 1.14.13.-)

The compound described above: 2-Oxoacid oxime
KEGG compound C05718

[Comment]
  Generic compound in reaction hierarchy

[Cross-references]
  PubChem: 8024
  ChEBI: 28305
